Text mining of the figure suggests these Homo sapiens genes: AGO2, LDLR

Caption: The cholesterol biosynthesis pathway. Cholesterol biosynthesis is a complex process involving more than 30 enzymes. A simplified version is shown here, highlighting the step of mevalonate synthesis, which is inhibited by statins so as to reduce intracellular cholesterol levels; through several interposed steps, these lead to upregulated expression of the LDLR gene. Enhanced LDLR expression increases receptor-mediated endocytosis of LDL and thus lowers serum LDL; the liver produces/contains the most LDL receptors and therefore it removes most LDL from blood. Notable is the adverse side-effect of the attendant impaired synthesis and lowered body's levels of coenzyme Q10, which is important in cellular energy generation processes and as a powerful antioxidant, reducing free radicals that can damage cells and DNA. Taking CoQ10 supplements can help increase CoQ10 levels and may reduce statin side effects.
Paper: Implementing Genome-Driven Personalized Cardiology in Clinical Practice. Ares Pasipoularides. J Mol Cell Cardiol. ;115:142-157. PMC5820118, Fig 8
Pathway figure: The cholesterol biosynthesis pathway
